MNXR132052: beta-aspartyl-peptidase

Reaction: L-lysine + L-aspartate = beta-L-Aspartyl-L-lysine + H2O
Not balanced or not checked.
Compounds:
- L-lysine (MNXM1364268; chebi:32551), C6H15N2O2, charge 1, SMILES [NH3+]CCCC[C@H]([NH3+])C(=O)[O-]
- L-aspartate (MNXM1364497; chebi:29991), C4H6NO4, charge -1, SMILES [NH3+][C@@H](CC(=O)[O-])C(=O)[O-]
- beta-L-Aspartyl-L-lysine (MNXM167313; sabiorkM:28828)
- H2O (WATER; mnx:WATER), H2O, charge 0, SMILES [H]O[H]
EC numbers: 3.4.19.5 (beta-aspartyl-peptidase)

The same reaction in each source database:
- SABIO-RK 13449: H2O + beta-L-Aspartyl-L-lysine = L-Aspartate + L-Lysine
